Regulon: Arth_3541 regulon
Organism: Arthrobacter chlorophenolicus A6
Source: RegPrecise 3
Regulator type: Transcription factor
Size: 4 genes in 4 operons
Method: comparative genomics reconstruction; positions are relative to the first gene's start codon
Regulator family: GntR/Others
Regulator locus tag: Achl_3241
Regulog: Arth_3541 - Micrococcineae

Regulated operons:
Operon Arth_3539
  Site: TGTAATGTATACATTACG at -101 (score 5.2)
  Arth_3539 (Achl_3239): Protein of unknown function DUF2848
Operon Arth_3540
  Site: CGTAATGTATACATTACA at -49 (score 5.2)
  Arth_3540 (Achl_3240): Major facilitator superfamily transporter
Operon Arth_3541
  Site: TCTGTTGTATACATAATG at -19 (score 5)
  Arth_3541 (Achl_3241): Transcriptional regulator, GntR family
Operon Arth_3542
  Site: CATTATGTATACAACAGA at -31 (score 5)
  Arth_3542 (Achl_3242): Nitrilase/cyanide hydratase and apolipoprotein N-acyltransferase
